A glycan

## Properties
Mass: 162.1 (Ino)
Composition: (Gal)1 (Ino)1

The glycan described above: Galactinol
KEGG glycan G10488
Also called: 1-alpha-D-Galactosyl-D-myo-inositol; (Gal)1 (Ino)1

## Comment
Same as: C01235

## Cross-references
GlyTouCan: G09546QO
